Equation: dimethylsulfonioacetate + L-homocysteine = (methylsulfanyl)acetate + L-methionine + H(+)
Participants:
- dimethylsulfonioacetate [(dimethylsulfonio)acetate]: CHEBI:16471; formula C4H8O2S, charge 0; SMILES C[S+](C)CC(=O)[O-]
- L-homocysteine [L-homocysteine zwitterion]: CHEBI:58199; formula C4H9NO2S, charge 0; SMILES [NH3+][C@@H](CCS)C(=O)[O-]
- (methylsulfanyl)acetate [(methylthio)acetate]: CHEBI:18071; formula C3H5O2S, charge -1; SMILES CSCC(=O)[O-]
- L-methionine [L-methionine zwitterion]: CHEBI:57844; formula C5H11NO2S, charge 0; SMILES CSCC[C@H]([NH3+])C(=O)[O-]
- H(+) [hydron]: CHEBI:15378; formula H, charge 1; SMILES [H+]
Reaction SMILES (left to right): C[S+](C)CC(=O)[O-].[NH3+][C@@H](CCS)C(=O)[O-]>>CSCC(=O)[O-].CSCC[C@H]([NH3+])C(=O)[O-].[H+]
Status: approved, chemically balanced.

Literature: PMID:14456704, PMID:13315256, PMID:13584318

Enzyme classification: EC 2.1.1.3, thetin--homocysteine S-methyltransferase
Gene Ontology function: GO:0047149 thetin-homocysteine S-methyltransferase activity
Cross-references: MetaCyc 2.1.1.3-RXN; KEGG R04153
Rhea entry RHEA:22788.
